Nerve growth factor interacts with CHRM4 and promotes neuroendocrine differentiation of prostate cancer and castration resistance.
Source: Biofactoid, through Pathway Commons. Organism: Homo sapiens.
Genes (8): AKT1, CHGA, CHRM4, ENO2, MYCN, NGF, SYP, ZBTB46
The pairs below are inferred automatically from reactions and complexes. Any citations are for those, not for the pair itself.

Relations between its molecules:
AKT1 controls phosphorylation of MYCN.
CHRM4 controls phosphorylation of AKT1.
MYCN controls expression of CHGA, ENO2, SYP.
NGF controls expression of CHRM4.
ZBTB46 controls expression of NGF.